Reaction: Urea <-> H2O + Cyanamide (SABIO-RK)

Myrothecium verrucaria: cyanamide hydratase (EC 4.2.1.69), CAH (P22143). Source: Isolation and properties of a nitrile hydratase from the soil fungus Myrothecium verrucaria that is highly specific for the fertilizer cyanamide and cloning of its gene (PMID 2034671).
  H2O + Cyanamide => Urea; tissue mycelium; pH 7.7, 37 °C; concentration(unknown compound) 3.333e-06 to 1.333e-05 katal l^-1, Km(Cyanamide) 0.027 M, concentration(Cyanamide) 0 to 0.2 M, kcat 144 s^-1
  H2O + Cyanamide => Urea; tissue mycelium; recombinant; pH 7.7, 37 °C; Km(Cyanamide) 0.027 M, concentration(unknown compound) 3.333e-06 to 1.333e-05 katal l^-1, concentration(Cyanamide) 0 to 0.2 M
  Cyanamide + H2O => Urea; tissue mycelium; inhibited by Cyanide
Saccharomyces cerevisiae: cyanamide hydratase (EC 4.2.1.69), DDI2 (P0CH63). Source: Two duplicated genes DDI2 and DDI3 in budding yeast encode a cyanamide hydratase and are induced by cyanamide (PMID 25847245).
  Cyanamide + H2O => Urea; rate law Michaelis-Menten; recombinant; 23 °C; concentration(Cyanamide) 0.0003 to 0.088 M, concentration(unknown compound) 2.7e-08 M, kcat 9.817 s^-1, Vmax 2.65e-10 ± 2.667e-12 mol/s, Km(Cyanamide) 0.0173 ± 0.0005 M